MNXR194748: reaction in the MetaNetX namespace

Reaction: Fructosearginine 6-phosphate + ADP = Fructosearginine + ATP
Not balanced or not checked.
Compounds:
- Fructosearginine 6-phosphate (MNXM1137182; sabiorkM:31409)
- ADP (MNXM40333; chebi:456216), C10H12N5O10P2, charge -3, SMILES NC1=NC=NC2=C1N=CN2[C@@H]1O[C@H](COP(=O)([O-])OP(=O)([O-])[O-])[C@@H](O)[C@H]1O
- Fructosearginine (MNXM1137183; sabiorkM:31410)
- ATP (MNXM3; chebi:30616), C10H12N5O13P3, charge -4, SMILES NC1=NC=NC2=C1N=CN2[C@@H]1O[C@H](COP(=O)([O-])OP(=O)([O-])OP(=O)([O-])[O-])[C@@H](O)[C@H]1O
EC numbers: 2.7.1

The same reaction in each source database:
- SABIO-RK 15282: ATP + Fructosearginine = ADP + Fructosearginine 6-phosphate
